microRNA: hsa-miR-3136-5p
Species: Homo sapiens
Database: DIANA-TarBase

Experimentally supported targets (9):
VEZF1 H2BC8 AGFG1 IBA57 NHLRC3 SOCS5 RAC2 CALM2 DAZAP2
